MNXR191675: reaction in the MetaNetX namespace

Reaction: 3-oxochol-4,6-dien-24-oyl-CoA (MNXM163192) + H2O (WATER) = 7beta-hydroxy-3-oxochol-4-en-24-oyl-CoA (MNXM164392)
Mass and charge balanced.
Compounds:
- 3-oxochol-4,6-dien-24-oyl-CoA (MNXM163192; chebi:140634), C45H64N7O18P3S, charge -4, SMILES C[C@H](CCC(=O)SCCNC(=O)CCNC(=O)[C@H](O)C(C)(C)COP(=O)([O-])OP(=O)([O-])OC[C@H]1O[C@@H](N2C=NC3=C2N=CN=C3N)[C@H](O)[C@@H]1OP(=O)([O-])[O-])[C@H]1CC[C@H]2[C@@H]3C=CC4=CC(=O)CC[C@]4(C)[C@H]3CC[C@]12C
- H2O (WATER; mnx:WATER), H2O, charge 0, SMILES [H]O[H]
- 7beta-hydroxy-3-oxochol-4-en-24-oyl-CoA (MNXM164392; chebi:140638), C45H66N7O19P3S, charge -4, SMILES C[C@H](CCC(=O)SCCNC(=O)CCNC(=O)[C@H](O)C(C)(C)COP(=O)([O-])OP(=O)([O-])OC[C@H]1O[C@@H](N2C=NC3=C2N=CN=C3N)[C@H](O)[C@@H]1OP(=O)([O-])[O-])[C@H]1CC[C@H]2[C@@H]3[C@@H](O)CC4=CC(=O)CC[C@]4(C)[C@H]3CC[C@]12C
EC numbers: 4.2.1.M3

The same reaction in each source database:
- ModelSEED rxn47792: 7beta-hydroxy-3-oxochol-4-en-24-oyl-CoA = H2O + 3-oxo-delta4,6-7-deoxy-chenodeoxycholoyl-CoA
